Pathway figure: Biological actions of IGF-1 are mediated by IGF-1R and modulated by IGFBPs
Paper: Insulin-Like Growth Factor System and Sporadic Malignant Melanoma. Ettore Capoluongo. Am J Pathol. 2011 Jan;178(1):26-31. PMC3069928, Figure 1
Candidate Homo sapiens genes, from OCR of the figure and alias matching: IGFBP3, IRS1, PDK1, IGF1, IGF2

Caption: The biological actions of IGF-1 are mediated by IGF-1R and modulated by IGFBPs. Insulin-like growth factors 1 and 2 bind the extracellular domain of IGF-1R and induce the autophosphorylation of the tyrosine kinase (TK) receptor domain. The major IGFBP circulating in the serum is IGFBP-3; it circulates as a ternary complex formed by the BP-3 itself, the IGFs, and an acid-labile subunit. This complex protects IGFs from proteolysis, prolonging their half-lives in the bloodstream. The affinity of the IGFBPs for IGFs is generally higher than that of IGF-IR. The free IGF/BP-bound IGF ratio is crucial for the determination of the effectiveness of this growth factor. After IGF-1R activation, the insulin receptor substrates (IRSs) (eg, IRS-1) become phosphorylated, determining the activation of two main cascades (Ras/Raf–mitogen-activated protein kinase [MAPK] and phosphatidylinositol-3 kinase [PI3K]–PDK1[3′–phosphoinositide–dependent kinase–1]–antiapoptotic protein family/PKB [Protein Kinase B] pathways). In particular, one component of IGF-1 mitogenic signaling is mediated by TK through the association between the adapter protein Shc, growth factor receptor–binding (Grb) protein-2, and son of sevenless homolog (Sos)-1, which is capable of inducing both ras and MAPK cascades. The MAPK pathway modifies transcription activity at the nuclear level. Phosphorylation of IRS-1 and PI3K activation are also involved in IGF-1 signaling, similar to the action of insulin.
